Pathway figure: Vitamin D–VDR Novel Anti-Inflammatory Molecules—New Insights into Their Effects on Liver Diseases
Paper: Vitamin D–VDR Novel Anti-Inflammatory Molecules—New Insights into Their Effects on Liver Diseases. Ioanna Aggeletopoulou, et al. Int J Mol Sci. 2022 Aug;23(15):8465. PMC9369388, F2
Text mining of the figure suggests these Homo sapiens genes: IFNA1, VDR, CYP27B1, SOAT1, STAT1, STAT2, STAT3, STAT4, STAT6, STAT5A, STAT5B, JAK1, JAK2, JAK3, TYK2, RXRA, RXRB, RXRG, TLR1, TLR2, TLR3, TLR4, TLR5, TLR6, TLR7, TLR8, TLR9, TLR10, CLU, HSPA5, NFKB1

Caption: Vitamin D–VDR-mediated effects on hepatitis C infection. The binding of vitamin D to VDR modulates the HCV-induced inflammatory response by inhibiting the TLR/NF-κB pathway and simultaneously suppressing the synthesis of pro-inflammatory cytokines. The pathogenicity of HCV is modulated by calcitriol via the activation of VDR and blockade of PPAR-α/β/γ activity. The inhibitory effect of calcitriol on PPAR-α/γ leads to the suppression of viral infection, its inhibitory effect on PPAR-β/γ leads to a reduction in nitrative stress, and its inhibitory effect on PPAR-γ leads to a reduction in lipid accumulation. In parallel, the inhibition of apoJ and Grp78 via the ERAD pathway by calcitriol contributes to HCV suppression. The IFN-α-induced binding of phosphorylated STAT1 to its DNA target sequences is enhanced by calcitriol. The silencing of VDR leads to an enhanced hepatocellular response to IFN-α treatment via the JAK-STAT pathway. HCV, hepatitis C virus; TLR, Toll-like receptor; VDR, vitamin D receptor; RXR, retinoid X receptor; VDRE, vitamin D response element; PPRE, PPAR response element; ER, endoplasmic reticulum; ERAD, ER-associated degradation; apoJ, apolipoprotein J; Grp78, 78 kDa glucose-regulated protein; SVR, sustained virological response; miR155, microRNA 155; SOCS1, suppressor of cytokine signaling 1; NF-κB, nuclear factor-κB; STAT1, signal transducer and activator of transcription 1; JAK, Janus kinase.
